MNXR116293: Quorum-quenching N-acyl-homoserine lactonase

Reaction: N-(3-oxododecanoyl)-L-homoserine lactone (MNXM12333) + H2O (WATER) = N-(3-oxododecanoyl)-L-homoserine (MNXM12334) + H(+) (MNXM1)
Mass and charge balanced.
Compounds:
- N-(3-oxododecanoyl)-L-homoserine lactone (MNXM12333; chebi:44534), C16H27NO4, charge 0, SMILES CCCCCCCCCC(=O)CC(=O)N[C@H]1CCOC1=O
- H2O (WATER; mnx:WATER), H2O, charge 0, SMILES [H]O[H]
- N-(3-oxododecanoyl)-L-homoserine (MNXM12334; metacycM:CPD-10802), C16H28NO5, charge -1, SMILES CCCCCCCCCC(=O)CC(=O)N[C@@H](CCO)C(=O)[O-]
- H(+) (MNXM1; mnx:PROTON), H, charge 1, SMILES [H+]
EC numbers: 3.1.1.81 (quorum-quenching N-acyl-homoserine lactonase)

The same reaction in each source database:
- MetaCyc RXN-10049: PAI-1 + H2O => H+ + N-(3-oxododecanoyl)-L-homoserine
- ModelSEED rxn17788 (Quorum-quenching N-acyl-homoserine lactonase; RXN-10049.c): H2O + N-(3-oxo-dodecanoyl)-L-homoserine lactone = H+ + N-(3-oxododecanoyl)-L-homoserine
